MNXR186172: reaction in the MetaNetX namespace

Reaction: diphosphate + AMP = ATP + L-cysteine + ACP
Not balanced or not checked.

The same reaction in each source database:
- ModelSEED rxn45219: ATP + L-Cysteine + ACP = PPi + AMP
